5-(3-((3-(5-methoxybenzisoxazol-3-yl)benzimidazol-1-yl)methyl)phenyl)-5-methyloxazolidinedione
Mus musculus, Comparative Toxicogenomics Database, MeSH C570539

5-(3-((3-(5-methoxybenzisoxazol-3-yl)benzimidazol-1-yl)methyl)phenyl)-5-methyloxazolidinedione analog results in increased activity of protein:
- Pparg (PMID 22070604)
